Multi-Scale Modeling Predicts a Balance of Tumor Necrosis FactorA and Interleukin-10 Controls the Granuloma Environment during Mycobacterium tuberculosis Infection
Multi-Scale Modeling Predicts a Balance of Tumor Necrosis Factor-α and Interleukin-10 Controls the Granuloma Environment during Mycobacterium tuberculosis Infection. Nicholas A. Cilfone, et al. PLoS One. 2013;8(7):e68680. PMC3711807, F1

Regulatory T cells, activated macrophages, infected macrophages, and chronically infected macrophages are able to produce IL-10. IL-10 inhibits the production of TNF-α in all cell types. IL-10 indirectly prevents the recruitment of immune cells to the site of infection by inhibiting chemokine production. IL-10 limits the secondary regulatory mechanism (cell-cell contact, TGF-β, and other regulatory mechanisms) down regulation of activated macrophages by regulatory T cells. Activated macrophages, infected macrophages, chronically infected macrophages, resting macrophages (STAT1 or NFκB activated), cytotoxic T cells, and pro-inflammatory T cells are able to produce TNF-α. TNF-α directly induces recruitment of immune cells to the site of infection (lung). TNF-α induces production of IL-10 in activated macrophages, which represents the pro/anti inflammatory plasticity of activated macrophages. TNF-α, along with interferon-γ derived from pro-inflammatory T cells, induces activation of resting macrophages or it can induce the caspase-mediated apoptosis pathway found in all cell types.
